Pathway figure: DAB2IP in TNFA signaling: activation of ASK1/JNK
Paper: Block one, unleash a hundred. Mechanisms of DAB2IP inactivation in cancer. Arianna Bellazzo, et al. Cell Death Differ. 2017 Jan;24(1):15-25. PMC5260500, Figure 3
Automatic matches of the figure's words to Homo sapiens gene names (unchecked): TNF, TRADD, TRAF2, DAB2IP, IK

Caption: DAB2IP in TNFα signaling: activation of ASK1/JNK. Tumor necrosis factor alpha can trigger cell death or induce NF-κB-mediated transcription of inflammatory, pro-survival, and pro-invasive genes. This pathway is initiated by the recruitment of adaptor protein TRADD (TNFR-associated death domain protein), serine-threonine kinase RIP1 (receptor-interacting protein-1), and TRAF2 to the intracellular domain of the activated TNFR1 (TNF receptor 1). This complex recruits and activates the multisubunit kinase IKK, responsible for the inhibitory phosphorylation of IκB. It has been demonstrated that RIP1 activates the IKKs indirectly via MEKK3. Once phosphorylated, IκB undergoes polyubiquitination and degradation, releasing p65/p50 NF-κB from its inhibitory binding, and leading to transcriptional activation., Ligand-bound TNFR1 can also catalyze formation of a multiprotein complex that recruits and activates ASK1 (apoptosis signal-regulating kinase), leading to activation of the pro-apoptotic JNK and p38 MAP kinases. DAB2IP promotes TNF-induced activation of the ASK1–JNK axis by sequestering TRAF2 from the NF-κB-activating complex, driving formation of the so-called AIP1 complex. DAB2IP binds membrane phospholipids through its PH/C2 domain in a closed and inactive conformation; upon TNF stimulation, RIP1 phosphorylates DAB2IP on Serine 604, inducing a conformational switch that allows formation of the complex. DAB2IP then displaces the inhibitory binding between ASK1 and 14-3-3 protein, favoring ASK1 activation. DAB2IP also mediates recruitment of PP2A to ASK1, binding both proteins through its C2 domain; this favors removal of the inhibitory S967 phosphorylation and further activation of ASK1
